Current possible strategies to bypass AVPR2 mutations responsible for X-linked NDI
Hereditary Nephrogenic Diabetes Insipidus: Pathophysiology and Possible Treatment. An Update. Serena Milano, et al. Int J Mol Sci. 2017 Nov;18(11):2385. PMC5713354, Figure 2

The current possible strategies to bypass AVPR2 mutations responsible for X-linked NDI. The most recurrent mutations of AVPR2 responsible for X-linked NDI are class II mutations producing full-length misfolded proteins trapped in the endoplasmic reticulum (ER), although retaining intrinsic functionality. A lack of AVPR2 basolateral expression prevents AVP signaling and AQP2 exocytosis (grey dotted lines). Possible therapeutic strategies (full lines) for treating X-linked NDI are focused on: (1) the use of chemical chaperones aiding protein folding and inducing export from the ER; nonpeptide AVPR2 antagonists, like vaptans, that stabilize receptor conformation in the ER, thus allowing it to bypass the ER quality control mechanism; and nonpeptide AVPR2 agonists that promote interaction with adenylyl cyclase, thus increasing cAMP concentration (+). (2) Activation of the cAMP pathway by stimulating other G proteins-coupled receptors (GPCRs) coupled to Gs/adenylyl cyclase expressed in collecting duct principal cells such as secretin (SCT), calcitonin (CT), E-prostanoid receptors (EP2/EP3/EP4) and β3-adrenoreceptor; the inhibition of phosphodiestherases (PDE) to increase basal cAMP levels (+). (3) The activation of the cyclic guanosine monophosphate (cGMP) pathway, promoting AQP2 exocytosis either by stimulating guanylyl cyclase or by inhibiting PDE. (4) The inhibition of epidermal growth factor receptor (EGFR), which counteracts AVP-mediated AQP2 exocytosis by a not fully elucidated mechanism. (5) The activation of AMP-activated protein kinase (AMPK) promoting AVP-independent AQP2 phosphorylation. (6) Thiazolidinediones (Rosiglitazone) likely promotes Ca2+ influx that triggers AQP2 exocytosis at the plasma membrane in the absence of AQP2 phosphorylation. (7) Statins treatment that inhibits RhoA, promotes cortical actin depolymerization, and facilitates the constitutive exocytosis of AQP2 at the apical membrane.

Possible Homo sapiens genes, matched automatically to the figure's text: RHOA, AVPR2, AVP, EGFR, SCT, AQP2
